Peptidoglycan biosynthesis in Frankia alni (strain DSM 45986 / CECT 9034 / ACN14a)

Class: Cell wall biogenesis

Member: Phospho-N-acetylmuramoyl-pentapeptide-transferase, gene mraY (FRAAL2193), UniProt Q0RNP4, EC 2.7.8.13
  UDP-N-acetyl-alpha-D-muramoyl-L-alanyl-gamma-D-glutamyl-meso-2,6-diaminopimeloyl-D-alanyl-D-alanine + di-trans,octa-cis-undecaprenyl phosphate = di-trans,octa-cis-undecaprenyl diphospho-N-acetyl-alpha-D-muramoyl-L-alanyl-D-glutamyl-meso-2,6-diaminopimeloyl-D-alanyl-D-alanine + UMP [RHEA:28386]
  Cofactors: Mg(2+)
  Location: Cell membrane; Multi-pass membrane protein
  Function: Catalyzes the initial step of the lipid cycle reactions in the biosynthesis of the cell wall peptidoglycan: transfers peptidoglycan precursor phospho-MurNAc-pentapeptide from UDP-MurNAc-pentapeptide onto the lipid carrier undecaprenyl phosphate, yielding undecaprenyl-pyrophosphoryl-MurNAc-pentapeptide, known as lipid I.
  Evidence for the pathway: by sequence model
Member: UDP-N-acetylmuramate--L-alanine ligase, gene murC (FRAAL2198), UniProt Q0RNN9, EC 6.3.2.8
  UDP-N-acetyl-alpha-D-muramate + L-alanine + ATP = UDP-N-acetyl-alpha-D-muramoyl-L-alanine + ADP + phosphate + H(+) [RHEA:23372]
  Location: Cytoplasm
  Function: Cell wall formation.
  Evidence for the pathway: by sequence model
Member: UDP-N-acetylglucosamine--N-acetylmuramyl-(pentapeptide) pyrophosphoryl-undecaprenol N-acetylglucosamine transferase, gene murG (FRAAL2196), UniProt Q0RNP1, EC 2.4.1.227
  di-trans,octa-cis-undecaprenyl diphospho-N-acetyl-alpha-D-muramoyl-L-alanyl-D-glutamyl-meso-2,6-diaminopimeloyl-D-alanyl-D-alanine + UDP-N-acetyl-alpha-D-glucosamine = di-trans,octa-cis-undecaprenyl diphospho-[N-acetyl-alpha-D-glucosaminyl-(1->4)]-N-acetyl-alpha-D-muramoyl-L-alanyl-D-glutamyl-meso-2,6-diaminopimeloyl-D-alanyl-D-alanine + UDP + H(+) [RHEA:31227]
  Location: Cell membrane; Peripheral membrane protein; Cytoplasmic side
  Evidence for the pathway: by sequence model
